# ITGB1+ITGA5
Organism: Homo sapiens

Ligands in cell-cell communication lists:
CD40LG (CD40 ligand): listed by CellPhoneDB v5, ICELLNET v2; ligand-receptor; Cell adhesion; PMID 28676852, 22461623
FN1 (Fibronectin): listed by CellPhoneDB v5, ICELLNET v2; Adhesion by Fibronectin; adhesion-adhesion; ECM interaction: FN1; PMID 33731188
L1CAM (Neural cell adhesion molecule L1): listed by CellPhoneDB v5, ICELLNET v2; Adhesion by L1CAM; ligand-receptor; Cell adhesion; PMID 9396761
F13A1 (Coagulation factor XIII A chain): listed by ICELLNET v2; Cell adhesion; PMID 10816592
FBN1 (Fibrillin-1): listed by CellPhoneDB v5; ligand-receptor
PLA2G2A (Phospholipase A2, membrane associated): listed by CellPhoneDB v5; Cell adhesion by Phospholipase; ligand-receptor
SPON2 (Spondin-2): listed by ICELLNET v2; Cell adhesion; PMID 29440144
SPP1 (Osteopontin): listed by ICELLNET v2; Cell adhesion; PMID 10673366